MNXR150819: paspaline,NADPH:oxygen oxidoreductase

Reaction: paspaline + H(+) + O2 + NADPH = terpendole E + NADP(+) + H2O
Mass and charge balanced.
Compounds:
- paspaline (MNXM1100318; chebi:181371), C28H39NO2, charge 0, SMILES CC(C)(O)[C@@H]1CC[C@]2(C)[C@H](CC[C@@]3(C)[C@H]2CC[C@H]2CC4=C(NC5=C4C=CC=C5)[C@@]23C)O1
- H(+) (MNXM1; mnx:PROTON), H, charge 1, SMILES [H+]
- O2 (MNXM735438; chebi:15379), O2, charge 0, SMILES O=O
- NADPH (MNXM738702; chebi:57783), C21H26N7O17P3, charge -4, SMILES NC(=O)C1=CN([C@@H]2O[C@H](COP(=O)([O-])OP(=O)([O-])OC[C@H]3O[C@@H](N4C=NC5=C4N=CN=C5N)[C@H](OP(=O)([O-])[O-])[C@@H]3O)[C@@H](O)[C@H]2O)C=CC1
- terpendole E (MNXM1100324; chebi:138863), C28H39NO3, charge 0, SMILES CC(C)(O)[C@@H]1C[C@@H](O)[C@]2(C)[C@H](CC[C@@]3(C)[C@H]2CC[C@H]2CC4=C(NC5=CC=CC=C54)[C@@]23C)O1
- NADP(+) (MNXM5; chebi:58349), C21H25N7O17P3, charge -3, SMILES NC(=O)C1=CC=C[N+]([C@@H]2O[C@H](COP(=O)([O-])OP(=O)([O-])OC[C@H]3O[C@@H](N4C=NC5=C4N=CN=C5N)[C@H](OP(=O)([O-])[O-])[C@@H]3O)[C@@H](O)[C@H]2O)=C1
- H2O (WATER; mnx:WATER), H2O, charge 0, SMILES [H]O[H]
EC numbers: 1.14.13.-

The same reaction in each source database:
- KEGG R10373 (paspaline,NADPH:oxygen oxidoreductase): Paspaline + Oxygen + NADPH + H+ <=> Terpendole E + NADP+ + H2O
- ModelSEED rxn40192 (paspaline,NADPH:oxygen oxidoreductase): NADPH + O2 + H+ + Paspaline = H2O + NADP + Terpendole E
